GMPPB (Homo sapiens): relations recorded in HumanCyc
The pairs below are inferred automatically from reactions and complexes. Any citations are for those, not for the pair itself.

GMPPB catalyses a step that precedes the step catalysed by ALG1 [PMID 5946626, 10704531, 11082198, 14709599, 14973778, 14973782 and 1 more]; ALG11 [PMID 5946626, 11082198, 11278778, 20080937, 22213132]; ALG2 [PMID 5946626, 11082198, 12684507, 16878994, 19282279]; DPM1 [PMID 5946626, 9724629, 10642597, 10642602, 10835346, 11082198 and 3 more]; DPM2 [PMID 5946626, 9724629, 10642597, 10642602, 10835346, 11082198 and 3 more]; DPM3 [PMID 5946626, 9724629, 10642597, 10642602, 10835346, 11082198 and 3 more]; GMDS [PMID 5946626, 9525924, 9603974, 11082198, 23922970].